Thioguanine
Rattus norvegicus, Comparative Toxicogenomics Database, MeSH D013866

Thioguanine results in decreased expression of mRNA:
- Acp3, Alas2, Alox12, Bmal1, Cdc25b, Cdkn3, Col5a3, Fbln5, Gucy1b2, Hacl1, Igfbp3, Islr, Kif2c, Lig1, Lsp1, Ngef, Nid2, Npr1, Pknox2, Prph, Pth2r, Rfc3, Septin4, Slc19a2 (PMID 16005536)

Thioguanine results in increased expression of mRNA:
- Acer2, Aldh1a7, Ccne1, Cgref1, Ctsl, Enc1, Espn, F3, Fkbp5, Mybl2, Nek6, Orm1, Pkp2, Pnpla2, Scn1b, Slc3a2, ZNF189 (PMID 16005536)
